A drug group

## Class
  Antibacterial
  DG01710  beta-Lactam antibiotic
  DG01714  Cephalosporin skeleton group
  DG01488  Cephem
  DG01774  First-generation cephalosporin

Name of this drug group: cephapirin
KEGG drug group DG00553
Also called: Cefapirin

## Members
  D07636  Cefapirin (BAN)
  D00908  Cephapirin sodium (USP); Cefapirin sodium (JAN)
  D07637  Cephapirin benzathine (USP)

## Comment
  ATC code: J01DB08
